EC 3.1.3.11: fructose-bisphosphatase (BRENDA) (part 10 of 17)
Function in Saccharomyces cerevisiae: evolution (YK23 is a member of the histidine phosphatase (phosphoglyceromutase) superfamily. YK23 represents the first family of metal-independent FBPases and a second FBPase family in eukaryotes) [Kuznetsova 2010]; physiological function (fructose-1,6-bisphosphatase is a key enzyme of gluconeogenesis and photosynthetic CO2 fixation, catalyzes the hydrolysis of fructose 1,6-bisphosphate to produce fructose 6-phosphate, an important precursor in various biosynthetic pathways) [Kuznetsova 2010]; metabolism (fructose-1,6-bisphosphatase is secreted into the periplasm during prolonged glucose starvation and is internalized into vacuole import and degradation vesicles/endosomes following glucose re-feeding. Fructose-1,6-bisphosphatase does not contain signal sequences required for the classical secretory and endocytic pathways, the secretion and internalization are mediated via the non-classical pathways and involves protein Vps34, which is involved in multiple protein trafficking events) [Giardina 2013]
Localisation in Saccharomyces cerevisiae: vacuole (for the vacuolar-dependent degradation pathway, FBPase is imported into intermediate carriers know as Vid vesicles (vacuole import and degradation) vesicles) [Brown 2008]; periplasm (fructose-1,6-bisphosphatase is secreted into the periplasm during prolonged glucose starvation and is internalized into vacuole import and degradation vesicles/endosomes following glucose re-feeding. Fructose-1,6-bisphosphatase does not contain signal sequences required for the classical secretory and endocytic pathways, the secretion and internalization are mediated via the non-classical pathways and involves protein Vps34, which is involved in multiple protein trafficking events) [Giardina 2013]
Post-translational modification in Saccharomyces cerevisiae: side-chain modification (dephospho-enzyme and phospho-enzyme) [Marcus 1988]; side-chain modification (fructose 1,6-diphosphatase a is the active non-phosphorylated form of the enzyme. Fructose 1,6-diphosphatase b is the less active phosphorylated form of the enzyme) [Noda 1984]
Variants in Saccharomyces cerevisiae: S11A (properties are closely similar compared to wild type enzyme) [Marcus 1988]; S11D (properties are closely similar compared to wild type enzyme) [Marcus 1988]; enzyme deletion mutant, reduced sensitivity to alkylating agent methymethane sulfonate and reduced production of reactive oxygen species. Overexpression of enzyme increases sensitivity to methymethane sulfonate, shortens life span and increases induction of RNR2 gene [Kitanovic 2006]; E99A (site-directed mutagenesis, the mutant shows reduced activity and altered kinetics compared to the wild-type enzyme) [Kuznetsova 2010]; H13A (site-directed mutagenesis, the mutant shows reduced activity and altered kinetics compared to the wild-type enzyme) [Kuznetsova 2010]; H178A (site-directed mutagenesis, the mutant shows reduced activity and altered kinetics compared to the wild-type enzyme) [Kuznetsova 2010]; H244A (site-directed mutagenesis, the mutant shows reduced activity and altered kinetics compared to the wild-type enzyme) [Kuznetsova 2010]; H268A (site-directed mutagenesis, the mutant shows reduced activity and altered kinetics compared to the wild-type enzyme) [Kuznetsova 2010]; R181A (site-directed mutagenesis, the mutant shows reduced activity and altered kinetics compared to the wild-type enzyme) [Kuznetsova 2010]; R69A (site-directed mutagenesis, the mutant shows reduced activity and altered kinetics compared to the wild-type enzyme) [Kuznetsova 2010]; S19A (site-directed mutagenesis, the mutant shows reduced activity and altered kinetics compared to the wild-type enzyme) [Kuznetsova 2010]; S65A (site-directed mutagenesis, the mutant shows reduced activity and altered kinetics compared to the wild-type enzyme) [Kuznetsova 2010]; W131A (site-directed mutagenesis, the mutant shows reduced activity and altered kinetics compared to the wild-type enzyme) [Kuznetsova 2010]; Y24A (site-directed mutagenesis, the mutant shows reduced activity and altered kinetics compared to the wild-type enzyme) [Kuznetsova 2010]
Subunits in Saccharomyces cerevisiae: x * 38100, calculation from nucleotide sequence [Rogers 1988]; dimer (2 * 56000, SDS-PAGE) [Funayama 1979]; the core domain with the alpha/beta/alpha-fold is covered by two small cap domains, structures of presence of two phosphate molecules as inhibitor or FBP (a substrate) bound to the active site, overview [Kuznetsova 2010]
Molecular weight in Saccharomyces cerevisiae: 38100 Da (x * 38100, calculation from nucleotide sequence) [Rogers 1988]; 116000 Da (gel filtration) [Noda 1984]; 56000 Da (2 * 56000, SDS-PAGE) [Funayama 1979]; 115000 Da (gel filtration) [Funayama 1979]
pH optimum in Saccharomyces cerevisiae: 8 [Funayama 1979]; 6-6.5 [Kuznetsova 2010]
pH range in Saccharomyces cerevisiae: 6.5-9.5 (pH 6.5: about 40% of maximal activity, pH 9.5: about 60% of maximal activity) [Noda 1984]; 6-11 (pH 6.0: about 25% of maximal activity, pH 11.0.: 55% of maximal activity) [Funayama 1979]
Temperature optimum in Saccharomyces cerevisiae: 30 °C (assay at) [Kuznetsova 2010]
Crystal structure in Saccharomyces cerevisiae: purified selenomethionine-substituted YK23 in apo-form, hanging drop vapor diffusion method, 22°C, purified YK23, at 29 mg/ml, is mixed with 1.5 mg/ml of trypsin solution in 1 mM HCl and 2 mM CaCl2 in a ratio of 1:10 for the apoenzyme and or 1:20 for the phosphate-bound enzyme, mixing of 0.002 ml of protein solution with 0.002 ml of reservoir solution, containing 0.2 M trilithium citrate, pH 8.1, 16% PEG 3350 and 4% 2-methyl-2,4-pentanediol, 2 days, X-ray diffraction structure determination and analysis at 1.75 A resolution, molecular replacement, modelling [Kuznetsova 2010]
Cloning in Saccharomyces cerevisiae: gene YKR043C, DNA and amino acid sequence determination and analysis, recombinant expression of the N-terminally His6-tagged enzyme, comtaining a tobacco etch virus protease cleavage site, in Escherichia coli strain BL21(DE3) [Kuznetsova 2010]
Purification in Saccharomyces cerevisiae: wild type and mutant enzymes S11A and S11D [Marcus 1988]
Application in Saccharomyces cerevisiae: molecular biology (SEC28 (subunit of the coat protein complex I) is required for FBPase degradation. When SEC28 and other coatomer genes are mutated, FBPase degradation is defective and FBPase association with Vid vesicles is impaired) [Brown 2008]
Names used in Saccharomyces cerevisiae: FBPase [Brown 2008, Kuznetsova 2010]; fructose 1,6-bisphosphatase [Brown 2008]; fructose-1,6-bisphosphatase [Kuznetsova 2010]; YK23 is a member of the histidine phosphatase (phosphoglyceromutase) superfamily [Kuznetsova 2010]; YK23 [Kuznetsova 2010]

Protein in Spinacia oleracea: studied in [Kelly 1982, Zimmermann 1978, Buchanan 1975, El-Badry 1974, Hur 1998, Prado 1992, Preiss 1971, Lazaro 1975, Ladror 1990, Nel 1992, Balmer 2001, Reichert 2003, Reichert 2000, Jang 2003]; P22418 [Ashton 1998]
Reaction and mechanism in Spinacia oleracea: D-fructose 1,6-bisphosphate + H2O = D-fructose 6-phosphate + phosphate (the chloroplast enzyme of higher plants can occur in an active form that is inactivated upon disulfide bridge formation between Cys155 and Cys174) [Reichert 2003]
Natural substrates and products in Spinacia oleracea: D-fructose 1,6-diphosphate + H2O -> ? (key regulatory enzyme in carbohydrate synthesis in both gluconeogenesis and photosynthesis) [Buchanan 1975]; D-fructose 1,6-diphosphate + H2O -> D-fructose 6-phosphate + phosphate (enzyme is a part of Calvin cycle) [Reichert 2003]; D-fructose 1,6-bisphosphate + H2O -> D-fructose 6-phosphate + phosphate [Reichert 2000]
Substrates and products in Spinacia oleracea: D-fructose 1,6-diphosphate + H2O -> D-fructose 6-phosphate + phosphate [Kelly 1982, Zimmermann 1978, Buchanan 1975, El-Badry 1974, Hur 1998, Ashton 1998, Prado 1992, Preiss 1971, Lazaro 1975, Ladror 1990, Nel 1992]; sedoheptulose 1,7-bisphosphate + H2O -> sedoheptulose 7-phosphate + phosphate (no activity) [El-Badry 1974]
Metals and ions in Spinacia oleracea: Mg2+ (Km for MgCl2: 0.13 mM) [Zimmermann 1978]; Mg2+ (activates) [El-Badry 1974]; Mn2+ (can partially replace Mg2+ in activation) [El-Badry 1974]; Hg2+ (low concentrations stimulate the oxidized enzyme form, but not the reduced enzyme form many hundred-fold. Half-maximal stimulation at 0.2 femtoM: Hg2+ stimulates by binding to an enzyme thiol group, thereby stabilizing the oxidized enzyme in an active conformation) [Ashton 1998]; Co2+ (slight activation) [Lazaro 1975]; Mg2+ (required) [Lazaro 1975]; Mg2+ (optimal concentration: 10 mM) [Lazaro 1975]; Mn2+ (slight activation) [Lazaro 1975]; Mg2+ (Km: 260 mM) [Ladror 1990]; Mg2+ (the oxidized wild-type enzyme is active only at very high Mg2+ concentrations, the Mg2+ requirement of oxidized and reduced forms of wild-type and mutant enzymes is compared. The reduction of the regulatory disulfide has a positive allosteric effect on the binding of the catalytically essential Mg2+ in the active site.) [Balmer 2001]; Mg2+ (required, comparison of activities of wild-type and mutant enzymes in dependence of Mg2+ concentrations) [Reichert 2003]; Mg2+ (comparison of activity at 2, 10 and 15 mM Mg2+ of native and two recombinant enzymes) [Reichert 2000]
Activators (+) in Spinacia oleracea: fructose 1,6-diphosphate (hysteretic activation of the chloroplastic enzyme) [Kelly 1982]; 5,5'-dithiobis-(2-nitrobenzoate) (activates) [Buchanan 1975]; cystamine (activates) [Buchanan 1975]; cAMP (slight activation) [El-Badry 1974]; Ferredoxin (activates) [El-Badry 1974]; Gly (activates) [El-Badry 1974]; HCO3- (activates) [El-Badry 1974]; NH4+ (activates) [El-Badry 1974]; sulfhydryl reagents (activate) [El-Badry 1974]; reduction activates several hundred-fold [Ashton 1998]; Thioredoxin f [Prado 1992]; EDTA [Preiss 1971]; EDTA (stimulates) [Lazaro 1975]; EDTA (enhances activity slightly with an optimum at 0.4-0.8 mM) [Lazaro 1975]; Thioredoxin f (activates wild-type enzyme and mutant C179S) [Balmer 2001]; Ca2+ (in presence of fructose-1,6-bisphosphate, activates the native enzyme and recombinant FBPase4.5, not FBPase4.9) [Reichert 2000]; thioredoxin [Reichert 2000]
Inhibitors (-) in Spinacia oleracea: AMP (inhibits cytoplasmic enzyme, no inhibition of chloroplastic enzyme) [Kelly 1982]; Ca2+ (chloroplastic enzyme) [Kelly 1982]; Acetylimidazole [Zimmermann 1978]; AMP (no inhibition of the enzyme from chloroplast) [Buchanan 1975]; MgADP- [El-Badry 1974]; MgATP2- [El-Badry 1974]; MgP2O42- [El-Badry 1974]; Cys (above 10 mM) [Lazaro 1975]; fructose 1,6-diphosphate (above 4 mM) [Lazaro 1975]; AMP [Ladror 1990]; fructose 2,6-diphosphate [Ladror 1990]
KM in Spinacia oleracea: 0.0025 mM for fructose 1,6-diphosphate [Zimmermann 1978]; 0.0015 mM for fructose 1,6-diphosphate [Ladror 1990]
Specific activity in Spinacia oleracea: 62 µmol/min/mg (cytoplasmic enzyme) [Kelly 1982]; 109 µmol/min/mg (chloroplastic enzyme) [Kelly 1982]; 62 µmol/min/mg [Zimmermann 1978]; 24.4 µmol/min/mg [Buchanan 1975]; 45.38 µmol/min/mg [Hur 1998]; 115 µmol/min/mg [Preiss 1971]; 119 µmol/min/mg [Ladror 1990]; comparison of activities of oxidizied and reduced wild-type and mutant enzymes [Reichert 2003]
Localisation in Spinacia oleracea: chloroplast [Kelly 1982, Buchanan 1975, El-Badry 1974, Hur 1998, Ashton 1998, Lazaro 1975, Ladror 1990, Nel 1992, Balmer 2001, Reichert 2003, Reichert 2000]; cytoplasm [Kelly 1982, Zimmermann 1978, Ladror 1990, Nel 1992]
Source tissue in Spinacia oleracea: leaf [Zimmermann 1978, El-Badry 1974, Ashton 1998, Preiss 1971, Lazaro 1975, Ladror 1990, Nel 1992]; cotyledon (high activity in etiolated cotyledons) [Hur 1998]; leaf (protein level and enzyme activity are higher in mature leaves than in young ones) [Hur 1998]; root (low activity in young roots, high activity in old fiber roots) [Hur 1998]
Post-translational modification in Spinacia oleracea: side-chain modification (contains 2% carbohydrate) [Buchanan 1975]
Variants in Spinacia oleracea: C155S (lowest Mg2+ requirement, when the regulatory site disulfide is opened by mutation, in comparison to wild-type enzyme and mutant C179S) [Balmer 2001]; C174S (lowest Mg2+ requirement, when the regulatory site disulfide is opened by mutation, in comparison to wild-type enzyme and mutant C179S) [Balmer 2001]; C179S (mutant significantly decreases the Mg2+ requirement of the oxidized enzyme, mutant is more easily activated by thioredoxin f in comparison to wild-type enzyme) [Balmer 2001]; C155S (mutant is active) [Reichert 2003]; C174S (mutant is active and can be inactivated by oxidation) [Reichert 2003]; C179S (mutant is inactive) [Reichert 2003]
Subunits in Spinacia oleracea: dimer (2 * 73000, SDS-PAGE) [Buchanan 1975]
Molecular weight in Spinacia oleracea: 130000 Da (cytoplasmic enzyme) [Kelly 1982]; 160000 Da (chloroplastic enzyme) [Kelly 1982]; 130000 Da (gel filtration) [Zimmermann 1978]; 73000 Da (2 * 73000, SDS-PAGE) [Buchanan 1975]; 145000 Da (gel filtration, equilibrium sdimentation) [Buchanan 1975]; 140000 Da (gel filtration) [El-Badry 1974]; 195000 Da (disc gel electrophoresis) [Preiss 1971]; 160000 Da (gel filtration) [Reichert 2000]
pH optimum in Spinacia oleracea: 8 (cytoplasmic enzyme) [Kelly 1982, Nel 1992]; 8.8 (chloroplastic enzyme) [Kelly 1982, Nel 1992]; 8 [Zimmermann 1978]; 7 (at 40 mM Mg2+) [El-Badry 1974]; 8.5 (in presence of 1-5 mM Mg2+) [El-Badry 1974]; 7.5-7.7 (80 mM Mg2+) [Preiss 1971]; 8.5 (at 5 mM MgCl2) [Preiss 1971]; 8.7 [Lazaro 1975]; 8.5 (under reducing conditions) [Reichert 2003]
pH range in Spinacia oleracea: the enzyme under oxidizing conditions or untreated is almost inactive with only a small increase starting at pH 9.0 and above [Reichert 2003]; comparison of activity at pH 8.0 and 8.8 of native and two recombinant enzymes [Reichert 2000]
Temperature optimum in Spinacia oleracea: 60 °C (increasing activity up to) [Lazaro 1975]
pI in Spinacia oleracea: 4.5 (FBPase4.5, the recombinant enzyme in oxidized and reduced state has a pI value of 4.5, isoelectric focusing) [Reichert 2000]; 4.9 (FBPase4.9, the recombinant enzyme in oxidized state has a pI value of 4.9, after reduction with DTT the pI value changes to 4.5 and remains at 4.5 even after re-oxidation, isoelectric focusing) [Reichert 2000]
Stability in Spinacia oleracea: more stable in concentrated solutions than in dilute solutions [Lazaro 1975]
Storage in Spinacia oleracea: -20°C, almost no activity is lost during storage for 6 months, chloroplastic enzyme [Kelly 1982]; -20°C, stable for 2 weeks, 20% loss of activity after 4 weeks, cytoplasmic enzyme [Kelly 1982]; -20°C, stable for at least 2 weeks [Zimmermann 1978]; 0°C, stable for over 6 months [El-Badry 1974]; 4°C, is the optimal temperature for enzyme storage, freeze inactivation at -18°C [Lazaro 1975]
Cloning in Spinacia oleracea: expression in Escherichia coli [Balmer 2001, Reichert 2003, Reichert 2000]
Purification in Spinacia oleracea: recombinant enzyme [Reichert 2000]

Protein in Synechocystis sp.: bifunctional enzyme: fructose-1,6-biphosphatase /sedoheptulose-1,7-biphosphatase [Yan 2008]; slr2094 (P73922) [Feng 2014, Li 2013]
Substrates and products in Synechocystis sp.: D-fructose 1,6-bisphosphate + H2O -> D-fructose 6-phosphate + phosphate [Yan 2008, Feng 2014]
Inhibitors (-) in Synechocystis sp.: AMP [Feng 2014]; 3,4-dihydroxy-N'-[(E)-[4-oxo-6-(propan-2-yl)-4H-chromen-3-yl]methylidene]benzohydrazide (compound potently inhibits both fructose-1,6-bisphoshate aldolase and fructose-1,6-bisphosphatase with IC50 values below 30 microM) [Li 2013]; N'-[(E)-(6-ethyl-4-oxo-4H-chromen-3-yl)methylidene]-3,4-dihydroxybenzohydrazide (compound potently inhibits both fructose-1,6-bisphoshate aldolase and fructose-1,6-bisphosphatase with IC50 values below 30 microM) [Li 2013]; N'-[(E)-(6-tert-butyl-4-oxo-4H-chromen-3-yl)methylidene]-3,4-dihydroxybenzohydrazide (compound potently inhibits both fructose-1,6-bisphoshate aldolase and fructose-1,6-bisphosphatase with IC50 values below 30 microM) [Li 2013]
IC50 in Synechocystis sp.: 0.015 mM for AMP (mutant Y131A, pH 8.0, 28°C) [Feng 2014]; 0.0214 mM for AMP (mutant R176A, pH 8.0, 28°C) [Feng 2014]; 0.027 mM for AMP (mutant R178A, pH 8.0, 28°C) [Feng 2014]; 0.028 mM for AMP (mutant K29A, pH 8.0, 28°C) [Feng 2014]; 0.034 mM for AMP (wild-type, pH 8.0, 28°C) [Feng 2014]; 0.21 mM for AMP (mutant N213A, pH 8.0, 28°C) [Feng 2014]; 0.225 mM for AMP (mutant D200A, pH 8.0, 28°C) [Feng 2014]; 1.23 mM for AMP (mutant D198H, pH 8.0, 28°C) [Feng 2014]; 1.241 mM for AMP (mutant T102A, pH 8.0, 28°C) [Feng 2014]; 2.099 mM for AMP (mutant K134A, pH 8.0, 28°C) [Feng 2014]; 0.0141 mM for N'-[(E)-(6-tert-butyl-4-oxo-4H-chromen-3-yl)methylidene]-3,4-dihydroxybenzohydrazide (pH 7.5, temperature not specified in the publication) [Li 2013]; 0.0147 mM for 3,4-dihydroxy-N'-[(E)-[4-oxo-6-(propan-2-yl)-4H-chromen-3-yl]methylidene]benzohydrazide (pH 7.5, temperature not specified in the publication) [Li 2013]; 0.019 mM for N'-[(E)-(6-ethyl-4-oxo-4H-chromen-3-yl)methylidene]-3,4-dihydroxybenzohydrazide (pH 7.5, temperature not specified in the publication) [Li 2013]
KM in Synechocystis sp.: 0.08 mM for D-fructose 1,6-bisphosphate (mutant N213A, Hill coefficient 1.8, pH 8.0, 28°C) [Feng 2014]; 0.08 mM for D-fructose 1,6-bisphosphate (mutant R314A, Hill coefficient 1.8, pH 8.0, 28°C) [Feng 2014]; 0.08 mM for D-fructose 1,6-bisphosphate (wild-type, Hill coefficient 1.9, pH 8.0, 28°C) [Feng 2014]; 0.1 mM for D-fructose 1,6-bisphosphate (mutant H215A, Hill coefficient 1.4, pH 8.0, 28°C) [Feng 2014]; 0.1 mM for D-fructose 1,6-bisphosphate (mutant T102A, Hill coefficient 2.5, pH 8.0, 28°C) [Feng 2014]; 0.11 mM for D-fructose 1,6-bisphosphate (mutant R164A, Hill coefficient 2.1, pH 8.0, 28°C) [Feng 2014]; 0.15 mM for D-fructose 1,6-bisphosphate (mutant K29A, Hill coefficient 2.0, pH 8.0, 28°C) [Feng 2014]; 0.17 mM for D-fructose 1,6-bisphosphate (mutant D198H, Hill coefficient 1.9, pH 8.0, 28°C) [Feng 2014]; 0.21 mM for D-fructose 1,6-bisphosphate (mutant F309A, Hill coefficient 1.8, pH 8.0, 28°C) [Feng 2014]; 0.24 mM for D-fructose 1,6-bisphosphate (mutant R307A, Hill coefficient 1.6, pH 8.0, 28°C) [Feng 2014]; 0.26 mM for D-fructose 1,6-bisphosphate (mutant Y131A, Hill coefficient 1.6, pH 8.0, 28°C) [Feng 2014]; 0.5 mM for D-fructose 1,6-bisphosphate (mutant K134A, Hill coefficient 2.2, pH 8.0, 28°C) [Feng 2014]; 0.61 mM for D-fructose 1,6-bisphosphate (mutant R178A, Hill coefficient 1.1, pH 8.0, 28°C) [Feng 2014]; 1.32 mM for D-fructose 1,6-bisphosphate (mutant D200A, Hill coefficient 1.4, pH 8.0, 28°C) [Feng 2014]; 3.2 mM for D-fructose 1,6-bisphosphate (mutant R176A, Hill coefficient 1.2, pH 8.0, 28°C) [Feng 2014]
kcat in Synechocystis sp.: 0.63 s-1 for D-fructose 1,6-bisphosphate (mutant D200A, Hill coefficient 1.4, pH 8.0, 28°C) [Feng 2014]; 0.7 s-1 for D-fructose 1,6-bisphosphate (mutant R176A, Hill coefficient 1.2, pH 8.0, 28°C) [Feng 2014]; 0.7 s-1 for D-fructose 1,6-bisphosphate (mutant T102A, Hill coefficient 2.5, pH 8.0, 28°C) [Feng 2014]; 0.84 s-1 for D-fructose 1,6-bisphosphate (mutant D198H, Hill coefficient 1.9, pH 8.0, 28°C) [Feng 2014]; 1.2 s-1 for D-fructose 1,6-bisphosphate (mutant H215A, Hill coefficient 1.4, pH 8.0, 28°C) [Feng 2014]; 1.2 s-1 for D-fructose 1,6-bisphosphate (mutant Y131A, Hill coefficient 1.6, pH 8.0, 28°C) [Feng 2014]; 1.8 s-1 for D-fructose 1,6-bisphosphate (mutant K134A, Hill coefficient 2.2, pH 8.0, 28°C) [Feng 2014]; 2.3 s-1 for D-fructose 1,6-bisphosphate (mutant R164A, Hill coefficient 2.1, pH 8.0, 28°C) [Feng 2014]; 2.6 s-1 for D-fructose 1,6-bisphosphate (mutant R314A, Hill coefficient 1.8, pH 8.0, 28°C) [Feng 2014]; 5.2 s-1 for D-fructose 1,6-bisphosphate (mutant F309A, Hill coefficient 1.8, pH 8.0, 28°C) [Feng 2014]; 5.2 s-1 for D-fructose 1,6-bisphosphate (mutant N213A, Hill coefficient 1.8, pH 8.0, 28°C) [Feng 2014]; 5.2 s-1 for D-fructose 1,6-bisphosphate (mutant R307A, Hill coefficient 1.6, pH 8.0, 28°C) [Feng 2014]; 7.1 s-1 for D-fructose 1,6-bisphosphate (mutant R178A, Hill coefficient 1.1, pH 8.0, 28°C) [Feng 2014]; 10.5 s-1 for D-fructose 1,6-bisphosphate (wild-type, Hill coefficient 1.9, pH 8.0, 28°C) [Feng 2014]; 21.3 s-1 for D-fructose 1,6-bisphosphate (mutant K29A, Hill coefficient 2.0, pH 8.0, 28°C) [Feng 2014]
kcat/KM in Synechocystis sp.: 0.21 mM-1 s-1 for D-fructose 1,6-bisphosphate (mutant R176A, pH 8.0, 28°C) [Feng 2014]; 0.48 mM-1 s-1 for D-fructose 1,6-bisphosphate (mutant D200A, pH 8.0, 28°C) [Feng 2014]; 3.6 mM-1 s-1 for D-fructose 1,6-bisphosphate (mutant K134A, pH 8.0, 28°C) [Feng 2014]; 4.7 mM-1 s-1 for D-fructose 1,6-bisphosphate (mutant Y131A, pH 8.0, 28°C) [Feng 2014]; 4.8 mM-1 s-1 for D-fructose 1,6-bisphosphate (mutant D198H, pH 8.0, 28°C) [Feng 2014]; 6.8 mM-1 s-1 for D-fructose 1,6-bisphosphate (mutant T102A, pH 8.0, 28°C) [Feng 2014]; 12 mM-1 s-1 for D-fructose 1,6-bisphosphate (mutant H215A, pH 8.0, 28°C) [Feng 2014]; 12 mM-1 s-1 for D-fructose 1,6-bisphosphate (mutant R178A, pH 8.0, 28°C) [Feng 2014]; 22 mM-1 s-1 for D-fructose 1,6-bisphosphate (mutant R164A, pH 8.0, 28°C) [Feng 2014]; 22 mM-1 s-1 for D-fructose 1,6-bisphosphate (mutant R307A, pH 8.0, 28°C) [Feng 2014]; 25 mM-1 s-1 for D-fructose 1,6-bisphosphate (mutant F309A, pH 8.0, 28°C) [Feng 2014]; 32 mM-1 s-1 for D-fructose 1,6-bisphosphate (mutant R314A, pH 8.0, 28°C) [Feng 2014]; 61 mM-1 s-1 for D-fructose 1,6-bisphosphate (mutant N213A, pH 8.0, 28°C) [Feng 2014]; 130 mM-1 s-1 for D-fructose 1,6-bisphosphate (wild-type, pH 8.0, 28°C) [Feng 2014]; 140 mM-1 s-1 for D-fructose 1,6-bisphosphate (mutant K29A, pH 8.0, 28°C) [Feng 2014]
Variants in Synechocystis sp.: a mutant defective in photoautotrophic growth is isolated from a random insertion mutant library. The interrupted gene is identified to be slr2094 (fbp1), which encodes the FBPase/sedoheptulose-1,7-biphosphatase bifunctional enzyme. Two other independently constructed slr2094 mutants by targeted insertion show an identical phenotype. The FBPase activity is found to be virtually lacking in an slr2094 mutant, which is sensitive to light under mixotrophic growth conditions [Yan 2008]; D198H (more than 10fold reduction in kcat value, reduction in IC50 value of AMP) [Feng 2014]; D200A (simultaneous decrease in substrate affinity and kcat value) [Feng 2014]; D97A (almost complete loss of activity) [Feng 2014]; E100A (almost complete loss of activity) [Feng 2014]; E225A (almost complete loss of activity) [Feng 2014]; E57A (almost complete loss of activity) [Feng 2014]; F309A (greatly reduced activity) [Feng 2014]; H215A (greatly reduced activity) [Feng 2014]; K134A (greatly reduced activity, reduction in IC50 value of AMP) [Feng 2014]; K29A (2fold increase in activity) [Feng 2014]; N213A (greatly reduced activity) [Feng 2014]; R164A (greatly reduced activity) [Feng 2014]; R176A (simultaneous decrease in substrate affinity and kcat value) [Feng 2014]; R178G (greatly reduced activity) [Feng 2014]; R307A (greatly reduced activity) [Feng 2014]; R314A (greatly reduced activity) [Feng 2014]; T102A (more than 10fold reduction in kcat value, reduction in IC50 value of AMP) [Feng 2014]; Y131A (greatly reduced activity) [Feng 2014]
pH optimum in Synechocystis sp.: 8 (assay at) [Yan 2008]
Crystal structure in Synechocystis sp.: bifunctional D-fructose 1,6-bisphosphatase/sedoheptulose 1,7-bisphosphatase in complex with AMP and fructose 1,6-bisphosphate, to 2.3 A resolution. The allosteric inhibitor AMP and the substrate fructose 1,6-bisphosphate exhibit an unusual binding mode when in complex with D-fructose 1,6-bisphosphatase/sedoheptulose 1,7-bisphosphatase. AMP binds to the allosteric sites near the interface across the up/down subunit pairs C1C4 and C2C3 in the center of the tetramer, while fructose 1,6-bisphophate binds opposite to the interface between the horizontal subunit pairs C1C2 or C3C4. Formation of a disulfide linkage may occur between Cys75 and Cys99. The enzyme may be regulated through ligand binding and alteration of the structure of the enzyme complex [Feng 2014]
Names used in Synechocystis sp.: FBPase [Yan 2008]; fructose 1,6-biphosphatase [Yan 2008]; slr2094 (fbp1) [Yan 2008]; slr2094 [Feng 2014]

Protein in Bos taurus: studied in [Liu 1988, Ganson 1984, Nimmo 1982, Geller 1975, Nimmo 1975, Byrne 1971, Casazza 1979, Benkovic 1981, Rakus 2000]
Reaction and mechanism in Bos taurus: D-fructose 1,6-bisphosphate + H2O = D-fructose 6-phosphate + phosphate (uni-bi mechanism in forward direction) [Ganson 1984]; D-fructose 1,6-bisphosphate + H2O = D-fructose 6-phosphate + phosphate (steady state ordered uni bi mechanism) [Casazza 1979]
Natural substrates and products in Bos taurus: D-fructose 1,6-diphosphate + H2O -> ? (enzyme plays a key regulatory role in the futile cycle of fructose 1,6-diphosphate synthesis and degradation) [Ganson 1984]; D-fructose 1,6-diphosphate + H2O -> ? (enzyme in gluconeogenic pathway) [Geller 1975]; D-fructose 1,6-bisphosphate + H2O -> D-fructose 6-phosphate + phosphate (enzyme is usually regarded as a regulatory enzyme of gluconeogenesis) [Rakus 2000]
Substrates and products in Bos taurus: D-fructose 1,6-diphosphate + H2O -> D-fructose 6-phosphate + phosphate [Liu 1988, Nimmo 1982, Geller 1975, Nimmo 1975, Byrne 1971, Benkovic 1981]; D-fructose 1,6-diphosphate + H2O <=> D-fructose 6-phosphate + phosphate [Ganson 1984, Casazza 1979]; D-fructose 6-phosphate + phosphate <=> D-fructose 1,6-diphosphate + H2O [Ganson 1984, Casazza 1979]; beta-glycerophosphate + H2O -> ? (substrate at pH 9.0, no activity at pH 6.5) [Geller 1975]; D-fructose 1,6-bisphosphate + H2O -> D-fructose 6-phosphate + phosphate [Rakus 2000]
Metals and ions in Bos taurus: divalent metal ion required [Liu 1988]; Mn2+ (divalent cation required. Mn2+ or Mg2+) [Ganson 1984, Geller 1975]; Mg2+ (activates) [Nimmo 1982]; Mn2+ [Nimmo 1982]
Activators (+) in Bos taurus: EDTA (enzyme activity is enhanced by small amounts relative to metal) [Liu 1988]; EDTA (stimulates) [Nimmo 1982]; 1-Fluoro-2,4-dinitrobenzene (up to 90% inhibition at pH 6.5-7.0, slight increase at pH 9.0 when Mg2+ is the metal cofactor. 3fold increase of activity at alkaline pH, less activation at neutral pH when Mn2+ is the metal cofactor) [Geller 1975]; 5,5'-dithiobis-(2-nitrobenzoate) (up to 90% inhibition at pH 6.5-7.0, slight increase at pH 9.0 when Mg2+ is the metal cofactor. 3fold increase of activity at alkaline pH, less activation at neutral pH when Mn2+ is the metal cofactor) [Geller 1975]; nagarse (stimulates 2fold to 3fold at pH 9.0, loss of activity at pH 6.5) [Geller 1975]; NEM (up to 90% inhibition at pH 6.5-7.0, slight increase of activity at pH 9.0 when Mg2+ is the metal cofactor. 3fold increase of activity at alkaline pH, less activation at neutral pH when Mn2+ is the metal cofactor) [Geller 1975]; p-mercuribenzoate (up to 90% inhibition at pH 6.5-7.0, slight increase of activity at pH 9.0 when Mg2+ is the metal cofactor. 3fold increase of activity at alkaline pH, less activation at neutral pH when Mn2+ is the metal cofactor) [Geller 1975]; papain (stimulates 2fold to 3fold at pH 9.0, loss of activity at pH 6.5) [Geller 1975]; Pronase (stimulates 2fold to 3fold at pH 9.0, loss of activity at pH 6.5) [Geller 1975]; 8-hydroxyquinoline (activates) [Nimmo 1975]; citrate (activates) [Nimmo 1975]; EDTA (activation) [Nimmo 1975]; EDTA (required at pH 7.2 but not at pH 9.5) [Nimmo 1975]; EGTA (activates) [Nimmo 1975]; His (activation) [Nimmo 1975]; imidazole (activates) [Nimmo 1975]; Mg2+ (required) [Rakus 2000]
Inhibitors (-) in Bos taurus: AMP (noncompetitive) [Liu 1988]; fructose 2,6-diphosphate (competitive) [Liu 1988]; 2,5-anhydromannitol 1,6-diphosphate [Ganson 1984]; 2-deoxyribose-5-phosphate [Ganson 1984]; AMP [Ganson 1984, Nimmo 1982, Rakus 2000]; fructose 2,6-diphosphate [Ganson 1984]; fructose 6-phosphate (product inhibitor) [Ganson 1984]; phosphate (product inhibitor) [Ganson 1984]; phosphite [Ganson 1984]; 1-Fluoro-2,4-dinitrobenzene (up to 90% inhibition at pH 6.5-7.0, slight increase at pH 9.0 when Mg2+ is the metal cofactor. 3fold increase of activity at alkaline pH, less activation at neutral pH when Mn2+ is the metal cofactor) [Geller 1975]; 5,5'-dithiobis(2-nitrobenzoate) (up to 90% inhibition at pH 6.5-7.0, slight increase at pH 9.0 when Mg2+ is the metal cofactor. 3fold increase of activity at alkaline pH, less activation at neutral pH when Mn2+ is the metal cofactor) [Geller 1975]; AMP (allosteric) [Geller 1975]; fructose 1,6-diphosphate (at high concentrations) [Geller 1975]; Glutaraldehyde [Geller 1975]; iodoacetate [Geller 1975]; nagarse (stimulates 2fold to 3fold at pH 9.0, loss of activity at pH 6.5) [Geller 1975]; NEM (up to 90% inhibition at pH 6.5-7.0, slight increase at pH 9.0 when Mg2+ is the metal cofactor. 3fold increase of activity at alkaline pH, less activation at neutral pH when Mn2+ is the metal cofactor) [Geller 1975]; p-mercuribenzoate (up to 90% inhibition at pH 6.5-7.0, slight increase at pH 9.0 when Mg2+ is the metal cofactor. 3fold increase of activity at alkaline pH, less activation at neutral pH when Mn2+ is the metal cofactor) [Geller 1975]; papain (stimulates 2fold to 3fold at pH 9.0, loss of activity at pH 6.5) [Geller 1975]; Pronase (stimulates 2fold to 3fold at pH 9.0, loss of activity at pH 6.5) [Geller 1975]; Zn2+ [Nimmo 1975]; D-fructose-2,6-bisphosphate [Rakus 2000]
Ki in Bos taurus: 0.00009 mM for D-fructose-2,6-bisphosphate (pH 7.5, lung enzyme in presence of AMP) [Rakus 2000]; 0.00021 mM for D-fructose-2,6-bisphosphate (pH 7.5, lung) [Rakus 2000]
KM in Bos taurus: 0.002 mM for fructose 1,6-diphosphate [Liu 1988]; 0.0017 mM for fructose 1,6-diphosphate [Geller 1975]
kcat in Bos taurus: 0.55 s-1 for D-fructose 1,6-bisphosphate (pH 7.5, lung) [Rakus 2000]; 14.8 s-1 for D-fructose 1,6-bisphosphate (pH 7.5, lung) [Rakus 2000]
Specific activity in Bos taurus: 22.5 µmol/min/mg [Nimmo 1982, Nimmo 1975]; 18 µmol/min/mg [Geller 1975]; 19 µmol/min/mg (lung tissue) [Rakus 2000]
Source tissue in Bos taurus: brain [Liu 1988]; liver [Ganson 1984, Nimmo 1982, Geller 1975, Nimmo 1975, Byrne 1971, Casazza 1979, Benkovic 1981, Rakus 2000]; lung [Rakus 2000]
Subunits in Bos taurus: tetramer (4 * 35500, SDS-PAGE) [Nimmo 1982, Nimmo 1975]

References:
[Marcus 1988] Marcus, F.; Rittenhouse, J.; Moberly, L.; Edelstein, I.; Hiller, E.; Rogers, D.T. Yeast (Saccharomyces cerevisiae) fructose-1,6-bisphosphatase. Properties of phospho and dephospho forms and of two mutants in which serine 11 has been changed by site-directed mutagenesis (1988), J. Biol. Chem., 263, 6058-6062.
[Rogers 1988] Rogers, D.T.; Hiller, E.; Mitsock, L.; Orr, E. Characterization of the gene for fructose-1,6-bisphosphatase from Saccharomyces cerevisiae and Schizosaccharomyces pombe. Sequence, protein homology, and expression during growth on glucose (1988), J. Biol. Chem., 263, 6051-6057.
[Liu 1988] Liu, F.; Fromm, H.J. Purification and characterization of fructose-1,6-bisphosphatase from bovine brain (1988), Arch. Biochem. Biophys., 260, 609-615.
[Ganson 1984] Ganson, N.J.; Fromm, H.J. Mechanism and regulation of bovine liver fructose-1,6-bisphosphatase (1984), Curr. Top. Cell. Regul., 24, 197-207.
[Noda 1984] Noda, T.; Hoffschulte, H.; Holzer, H. Characterization of fructose 1,6-bisphosphatase from bakers yeast (1984), J. Biol. Chem., 259, 7191-7197.
[Kelly 1982] Kelly, G.J.; Zimmermann, G.; Latzko, E. Fructose-bisphosphatase from spinach leaf chloroplast and cytoplasm (1982), Methods Enzymol., 90, 371-378.
[Nimmo 1982] Nimmo, H.G.; Tipton, K.F. Fructose-bisphosphatase from ox liver (1982), Methods Enzymol., 90, 330-334.
[Funayama 1979] Funayama, S.; Molano, J.; Gancedo, C. Purification and properties of a D-fructose 1,6-bisphosphatase from Saccharomyces cerevisiae (1979), Arch. Biochem. Biophys., 197, 170-177.
[Zimmermann 1978] Zimmermann, G.; Kelly, G.J.; Latzko, E. Purification and properties of spinach leaf cytoplasmic fructose-1,6-bisphosphatase (1978), J. Biol. Chem., 253, 5952-5956.
[Buchanan 1975] Buchanan, B.B. Ferredoxin-activated fructose-1,6-diphosphatase system of spinach chloroplasts (1975), Methods Enzymol., 42C, 397-405.
[Geller 1975] Geller, A.M.; Byrne, W.L. Fructose-1,6-diphosphate from bovine liver (1975), Methods Enzymol., 42C, 363-368.
[Nimmo 1975] Nimmo, H.G.; Tipton, K.F. The purification of fructose 1,6-diphosphatase from ox liver and its activation by ethylenediaminetetra-acetate (1975), Biochem. J., 145, 323-334.
[El-Badry 1974] El-Badry, A.M. Hexosediphosphatase from spinach chloroplasts. Purification, crystallization and some properties (1974), Biochim. Biophys. Acta, 333, 366-377.
[Byrne 1971] Byrne, W.L.; Rajagopalan, G.T.; Griffin, L.D.; Ellis, E.H.; Harris, R.M.; Hochachka, P.; Reid, L.; Geller, A.M. Bovine hepatic fructose 1,6-diphosphatase: purification and properties (1971), Arch. Biochem. Biophys., 146, 118-133.
[Hur 1998] Hur, Y.; Vasconcelos, A.C. Spinach cytosolic fructose-1,6-bisphosphatase: I. Its organ-specific and developmental expression characteristics (1998), Mol. Cells, 8, 138-147.
[Casazza 1979] Casazza, J.P.; Stone, S.R.; Fromm, H.J. Kinetic studies of bovine liver fructose-1,6-bisphosphatase (1979), J. Biol. Chem., 254, 4661-4665.
[Benkovic 1981] Benkovic, S.J.; deMaine, M.M. Mechanism of action of fructose 1,6-bisphosphatase (1981), Adv. Enzymol. Relat. Areas Mol. Biol., 53, 45-82.
[Ashton 1998] Ashton, A.R. A simple procedure for purifying the major chloroplast fructose-1,6-bisphosphatase from spinach (Spinacia oleracea) and characterization of its stimulation by sub-femtomolar mercuric ions (1998), Arch. Biochem. Biophys., 357, 207-224.
[Prado 1992] Prado, F.E.; Lazaro, J.J.; Hermoso, R.; Chueca, A.; Lopez Gorge, J. Purification and properties of pea (Pisum sativum L.) thioredoxin f, a plant thioredoxin with unique features in the activation of chloroplast fructose-1,6-bisphosphatase (1992), Planta, 188, 345-353.
[Preiss 1971] Preiss, J.; Greenberg, E. Spinach leaf D-fructose 1,6-diphosphate 1-phosphohydrolase (FDPase) EC 3.1.3.11 (1971), Methods Enzymol., 23, 691-696.
[Lazaro 1975] Lazaro, J.J.; Chueca, A.; Lopez Gorge, J.; Mayor, F. Properties of spinach chloroplast fructose-1,6-diphosphatase (1975), Phytochemistry, 14, 2579-2583.
[Ladror 1990] Ladror, U.S.; Latshaw, S.P.; Marcus, F. Spinach cytosolic fructose-1,6-bisphosphatase. Purification, enzyme properties and structural comparison (1990), Eur. J. Biochem., 189, 89-94.
[Nel 1992] Nel, W.; Terblanche, S.E. Plant fructose-1,6-bisphosphatases: characteristics and properties (1992), Int. J. Biochem., 24, 1267-1283.
[Balmer 2001] Balmer, Y.; Stritt-Etter, A.L.; Hirasawa, M.; Jacquot, J.P.; Keryer, E.; Knaff, D.B.; Schurmann, P. Oxidation-reduction and activation properties of chloroplast fructose 1,6-bisphosphatase with mutated regulatory site (2001), Biochemistry, 40, 15444-15450.
[Reichert 2003] Reichert, A.; Dennes, A.; Vetter, S.; Scheibe, R. Chloroplast fructose 1,6-bisphosphatase with changed redox modulation: comparison of the Galdieria enzyme with cysteine mutants from spinach (2003), Biochim. Biophys. Acta, 1645, 212-217.
[Rakus 2000] Rakus, D.; Skalecki, K.; Dzugaj, A. Kinetic properties of pig (Sus scrofa domestica) and bovine (Bos taurus) D-fructose-1,6-bisphosphate 1-phosphohydrolase (F1,6BPase): liver-like isozymes in mammalian lung tissue (2000), Comp. Biochem. Physiol. B, 127, 123-134.
[Reichert 2000] Reichert, A.; Baalmann, E.; Vetter, S.; Backhausen, J.E.; Scheibe, R. Activation properties of the redox-modulated chloroplast enzymes glyceraldehyde 3-phosphate dehydrogenase and fructose-1,6-bisphosphatase (2000), Physiol. Plant., 110, 330-341.
[Jang 2003] Jang, H.K.; Lee, S.W.; Lee, Y.H.; Hahn, T.R. Purification and characterization of a recombinant pea cytoplasmic fructose-1,6-bisphosphatase (2003), Protein Expr. Purif., 28, 42-48.
[Kitanovic 2006] Kitanovic, A.; Wolfl, S. Fructose-1,6-bisphosphatase mediates cellular responses to DNA damage and aging in Saccharomyces cerevisiae (2006), Mutat. Res., 594, 135-147.
[Brown 2008] Brown, C.R.; Wolfe, A.B.; Cui, D.; Chiang, H.L. The vacuolar import and degradation pathway merges with the endocytic pathway to deliver fructose-1,6-bisphosphatase to the vacuole for degradation (2008), J. Biol. Chem., 283, 26116-26127.
[Yan 2008] Yan, C.; Xu, X. Bifunctional enzyme FBPase/SBPase is essential for photoautotrophic growth in cyanobacterium Synechocystis sp. PCC 6803 (2008), Prog. Nat. Sci., 18, 149-153.
[Kuznetsova 2010] Kuznetsova, E.; Xu, L.; Singer, A.; Brown, G.; Dong, A.; Flick, R.; Cui, H.; Cuff, M.; Joachimiak, A.; Savchenko, A.; Yakunin, A.F. Structure and activity of the metal-independent fructose-1,6-bisphosphatase YK23 from Saccharomyces cerevisiae (2010), J. Biol. Chem., 285, 21049-21059.
[Feng 2014] Feng, L.; Sun, Y.; Deng, H.; Li, D.; Wan, J.; Wang, X.; Wang, W.; Liao, X.; Ren, Y.; Hu, X. Structural and biochemical characterization of fructose-1,6/sedoheptulose-1,7-bisphosphatase from the cyanobacterium Synechocystis strain 6803 (2014), FEBS J., 281, 916-926.
[Li 2013] Li, D.; Han, X.; Tu, Q.; Feng, L.; Wu, D.; Sun, Y.; Chen, H.; Li, Y.; Ren, Y.; Wan, J. Structure-based design and synthesis of novel dual-target inhibitors against cyanobacterial fructose-1,6-bisphosphate aldolase and fructose-1,6-bisphosphatase (2013), J. Agric. Food Chem., 61, 7453-7461.
[Giardina 2013] Giardina, B.J.; Chiang, H.L. The key gluconeogenic enzyme fructose-1,6-bisphosphatase is secreted during prolonged glucose starvation and is internalized following glucose re-feeding via the non-classical secretory and internalizing pathways in Saccharomyces cerevisiae (2013), Plant Signal. Behav., 8, e24936.